Pathway figure: P450 CYP17A1 Variant with a Disordered Proton Shuttle Assembly Retains Peroxo-Mediated Lyase Efficiency
Paper: P450 CYP17A1 Variant with a Disordered Proton Shuttle Assembly Retains Peroxo-Mediated Lyase Efficiency. Yilin Liu, et al. Chemistry. ;26(70):16846-16852. PMC8848859, SF1

Caption: Cytochrome P450 17A1 enzymatic cycle and the pathway of formation of peroxo hemiketal following peroxo attack on C20 of the substrate (17OH-PREG).
